Prokr2
Organism: Mus musculus
Protein name: Prokineticin receptor 2

Ligands in cell-cell communication lists:
Prok2 (Prokineticin-2): listed by Baccin 2020, Cain 2020, CellChatDB v2, CellTalkDB, ConnectomeDB2025, LIANA mouse consensus, NicheNet v1, OmniPath ligrecextra, Skelly 2018, Yuzwa 2016; PROK signalling; secreted signaling; inferred from the human pair; stimulation; secreted ligand; curators' verdict: not expressed; PMID 24496457, 17881008, 18417646, 12024206, 12054613, 15772293
Prok1 (Prokineticin-1): listed by Baccin 2020, Cain 2020, CellChatDB v2, CellTalkDB, ConnectomeDB2025, LIANA mouse consensus, NicheNet v1, OmniPath ligrecextra, Skelly 2018; PROK signalling; secreted signaling; inferred from the human pair; stimulation; GrowthFactor; secreted ligand; curators' verdict: not expressed; PMID 24496457, 30711026, 12054613, 15772293, 11886876
Adipoq (Adiponectin): listed by LIANA mouse consensus
Agt (Angiotensinogen): listed by NicheNet v1; predicted
Anxa1 (Annexin A1): listed by NicheNet v1; predicted
App (Amyloid-beta precursor protein): listed by NicheNet v1; predicted
Avp (Vasopressin-neurophysin 2-copeptin): listed by NicheNet v1; predicted
Cck (Cholecystokinin): listed by NicheNet v1; predicted
Edn1 (Endothelin-1): listed by NicheNet v1; predicted
Edn2 (Endothelin-2): listed by NicheNet v1; predicted
Edn3 (Endothelin-3): listed by NicheNet v1; predicted
F2 (Prothrombin): listed by NicheNet v1; predicted
Gast (Gastrin): listed by NicheNet v1; predicted
Gcg (Pro-glucagon): listed by NicheNet v1; predicted
Ghrl (Appetite-regulating hormone): listed by NicheNet v1; predicted
Gnrh1 (Progonadoliberin-1): listed by NicheNet v1; predicted
Grp (Gastrin-releasing peptide): listed by NicheNet v1; predicted
Hcrt (Hypocretin neuropeptide precursor): listed by NicheNet v1; predicted
Kiss1 (Metastasis-suppressor KiSS-1): listed by NicheNet v1; predicted
Kng1 (Kininogen-1): listed by NicheNet v1; predicted
Nmb (Neuromedin-B): listed by NicheNet v1; predicted
Nms (Neuromedin-S): listed by NicheNet v1; predicted
Nmu (Neuromedin-U): listed by NicheNet v1; predicted
Npff (Pro-FMRFamide-related neuropeptide FF): listed by NicheNet v1; predicted
Nps (Neuropeptide S): listed by NicheNet v1; predicted
Nts (Neurotensin/neuromedin N): listed by NicheNet v1; predicted
Oxt (Oxytocin-neurophysin 1): listed by NicheNet v1; predicted
Pmch (Pro-MCH): listed by NicheNet v1; predicted
Qrfp (Orexigenic neuropeptide QRFP): listed by NicheNet v1; predicted
Saa1 (Serum amyloid A-1 protein): listed by NicheNet v1; predicted
Tac1 (Protachykinin-1): listed by NicheNet v1; predicted
Tac2: listed by NicheNet v1; predicted
Trh (Pro-thyrotropin-releasing hormone): listed by NicheNet v1; predicted
Uts2 (Urotensin-2): listed by NicheNet v1; predicted
Uts2b (Urotensin-2B): listed by NicheNet v1; predicted
Xcl1 (Lymphotactin): listed by NicheNet v1; predicted